Pathway figure: Molecular mechanisms and functions of pyroptosis, inflammatory caspases and inflammasomes in infectious diseases
Paper: Molecular mechanisms and functions of pyroptosis, inflammatory caspases and inflammasomes in infectious diseases. Si Ming Man, et al. Immunol Rev. ;277(1):61-75. PMC5416822, F3
Text mining of the figure suggests these Homo sapiens genes: IFNAR1, IFNAR2, TLR7, TLR4, MYD88, STAT1, STAT2, MAVS, IRF9, AIM2, CGAS, GBP2, RIPK3, FADD, CASP8, NLRP3, GBP5, ZBP1

Caption: LPS from Gram-negative bacteria is recognized by TLR4, inducing TRIF-dependent type I IFN production. Francisella novicida is a cytosolic bacterium which is recognized by the DNA sensor cGAS, inducing STING-dependent type I IFN production. RNA from influenza A virus triggers the RNA sensors TLR7 via the adaptor MyD88 and RIG-I via the adaptor MAVS, both inducing production of type I IFNs. The type I IFN signaling pathway is activated via the transcription factors STAT1, STAT2 and IRF9, leading to upregulation of caspase-11, IFN-inducible GTPases, including guanylate-binding proteins (GBPs) and Immunity-related GTPases (IRGs), and other IFN-inducible proteins including the sensor ZBP1. GBP2 ruptures the vacuole containing Gram-negative bacteria, mediating the liberation of LPS into the cytoplasm for recognition by caspase-11. IRGB10 further disrupts Gram-negative bacteria to increase LPS accessibility for detection by caspase-11. GBP2, GBP5 and IRGB10 directly target the bacterial membrane of cytosolic-dwelling F. novicida, exposing its DNA for sensing by AIM2. Activation of the caspase-11-NLRP3 inflammasome in response to Gram-negative bacteria and activation of the AIM2 inflammasome in response to F. novicida lead to pyroptosis via gasdermin D. ZBP1 recognizes proteins from the influenza A virus and induce pyroptosis, necroptosis, and apoptosis via RIPK3, FADD and caspase-8.
